RHEA:53652: (5S)-hydroperoxy-(6E,8Z,11Z,14Z)-eicosatetraenoate + O2 = (5S,15S)-dihydroperoxy-(6E,8Z,11Z,13E)-eicosatetraenoate

Participants:
- (5S)-hydroperoxy-(6E,8Z,11Z,14Z)-eicosatetraenoate [5(S)-HPETE(1−)]: CHEBI:57450; formula C20H31O4, charge -1; SMILES CCCCC/C=C\C/C=C\C/C=C\C=C\[C@H](CCCC(=O)[O-])OO
- O2 [dioxygen]: CHEBI:15379; formula O2, charge 0; SMILES O=O
- (5S,15S)-dihydroperoxy-(6E,8Z,11Z,13E)-eicosatetraenoate [(5S,15S)-dihydroperoxy-(6E,8Z,11Z,13E)-icosatetraenoate]: CHEBI:137543; formula C20H31O6, charge -1; SMILES CCCCC[C@@H](/C=C/C=C\C/C=C\C=C\[C@H](CCCC(=O)[O-])OO)OO
Reaction SMILES (left to right): CCCCC/C=C\C/C=C\C/C=C\C=C\[C@H](CCCC(=O)[O-])OO.O=O>>CCCCC[C@@H](/C=C/C=C\C/C=C\C=C\[C@H](CCCC(=O)[O-])OO)OO
Status: approved, chemically balanced.

Enzymes curated in Swiss-Prot (2 proteins, 2 organisms):
- Homo sapiens (Human): ALOX15B, Polyunsaturated fatty acid lipoxygenase ALOX15B (O15296; physiological direction left-to-right; experimental; PMID:27145229)
- Rattus norvegicus (Rat): Alox15b, Polyunsaturated fatty acid lipoxygenase ALOX15B (Q8K4F2; physiological direction left-to-right; by similarity)

Literature: PMID:27145229
